Mitochondrial quality control pathways involved in kidney disease
The role of mitochondria in the gut-kidney axis: implications for kidney health. Qin Hu, et al. Front Pharmacol. 2026 Jun 18;17(NA). PMC13323482, F2

Mitochondrial quality control pathways involved in kidney disease. (A) The AMPK–PGC-1α–Nrf1/2–TFAM axis promotes mtDNA replication and mitochondrial biogenesis. (B) Imbalanced mitochondrial fusion (Mfn1/2, OPA1) and fission (Drp1, MFF, MID49/51) leads to ROS overproduction, mtDNA damage and cytochrome-c–mediated apoptosis. (C) PINK1/Parkin- and receptor-mediated mitophagy (BNIP3, FUNDC1, PHB2) remove damaged mitochondria via autolysosomes. (D) Oxidative mtDNA lesions and BAX/BAK-dependent mtDNA release activate the cGAS–STING–NF-κB pathway and pro-inflammatory cytokines, driving kidney injury

Candidate Homo sapiens genes, from OCR of the figure and alias matching: MFN1, MFN2, OPA1, TFAM, MFF, NRF1, PINK1, BNIP3, FUNDC1, PHB2, BAX, CGAS
